EC 2.4.1.79: globotriaosylceramide 3-beta-N-acetylgalactosaminyltransferase (BRENDA)
Reaction: UDP-N-acetyl-alpha-D-galactosamine + alpha-D-galactosyl-(1->4)-beta-D-galactosyl-(1->4)-beta-D-glucosyl-(1<->1)-ceramide = UDP + N-acetyl-beta-D-galactosaminyl-(1->3)-alpha-D-galactosyl-(1->4)-beta-D-galactosyl-(1->4)-beta-D-glucosyl-(1<->1)-ceramide
Class: Transferases > Glycosyltransferases > Hexosyltransferases
Synonyms: acetylgalactosaminyltransferase, uridine diphosphoacetylgalactosamine-galactosylgalactosylglucosylceramide, acetylgalactosaminyltransferase, uridine diphosphoacetylgalactosamine-glycosphingolipid, beta(1->3) N-acetylgalactosaminyltransferase, beta1,3GalNAc-T, galactosylgalactosylglucosylceramide beta-D-acetylgalactosaminyltransferase, GalNAc transferase, globoside N-acetylgalactosaminyltransferase, globoside synthetase, glycosphingolipid beta-N-acetylgalactosaminyltransferase, UDP-N-acetylgalactosamine:globotriaosylceramide 3-beta-N-acetylgalactosaminyltransferase, UDP-N-acetylgalactosamine:globotriaosylceramide beta-3-N-acetylgalactosaminyltransferase
KEGG pathways: Glycosphingolipid biosynthesis - globo and isoglobo series
MetaCyc pathways: globo-series glycosphingolipids biosynthesis

Protein:
- Mesocricetus auratus, Cavia porcellus, Gallus gallus, Canis lupus familiaris, Haemophilus influenzae, Haemophilus influenzae RD, Mus musculus [Lockney 1982, Ishibashi 1974, Schaeper 1992, Taniguchi 1984, Shao 2003, Antoine 2005, Fujii 2005]
- embryo; Gallus gallus [Chien 1973]
- B3GALNT1 (O75752); Homo sapiens [Hellberg 2002, Okajima 2000]

Natural substrates and products:
- UDP-N-acetyl-D-galactosamine + D-galactosyl-1,4-D-galactosyl-1,4-D-glucosylceramide -> UDP + N-acetyl-D-galactosaminyl-1,3-D-galactosyl-1,4-D-galactosyl-1,4-D-glucosylceramide (enzyme is involved in globoside biosynthesis); Cavia porcellus [Ishibashi 1974]
- UDP-N-acetyl-D-galactosamine + D-galactosyl-1,4-D-galactosyl-1,4-D-glucosylceramide -> UDP + N-acetyl-D-galactosaminyl-1,3-D-galactosyl-1,4-D-galactosyl-1,4-D-glucosylceramide (the enzyme is responsible for synthesis of P blood group antigen. Mutations capable of abolishing enzyme function are present in individuals with the Pk phenotype); Homo sapiens [Hellberg 2002]
- UDP-N-acetyl-D-galactosamine + globotriosylceramide -> UDP + globotetraosylceramide (glycosphingolipid metabolism); Mesocricetus auratus [Lockney 1982]

Substrates and products:
- the enzyme catalyzes the conversion of human blood group Pk antigen into P antigen; Canis lupus familiaris [Taniguchi 1984]
- UDP-N-acetyl-alpha-D-glucosamine + globotriaosylceramide -> ?; Canis lupus familiaris [Taniguchi 1984]
- UDP-N-acetyl-D-galactosamine + D-galactosyl-1,4-D-galactosyl-1,4-D-glucosylceramide -> UDP + N-acetyl-D-galactosaminyl-1,3-D-galactosyl-1,4-D-galactosyl-1,4-D-glucosylceramide; Gallus gallus, Homo sapiens [Chien 1973, Schaeper 1992, Hellberg 2002, Okajima 2000]
- UDP-N-acetyl-D-galactosamine + D-galactosyl-1,4-D-galactosyl-1,4-D-glucosylceramide -> UDP + N-acetyl-D-galactosaminyl-1,3-D-galactosyl-1,4-D-galactosyl-1,4-D-glucosylceramide (UDP-N-acetyl-D-galactosamine is the sole sugar donor); Canis lupus familiaris [Taniguchi 1984]
- UDP-N-acetyl-D-galactosamine + D-galactosyl-1,4-D-galactosyl-1,4-D-glucosylceramide -> UDP + N-acetyl-D-galactosaminyl-1,3-D-galactosyl-1,4-D-galactosyl-1,4-D-glucosylceramide (product: globoside and Forssman hapten); Cavia porcellus [Ishibashi 1974]
- UDP-N-acetyl-D-galactosamine + D-galactosyl-1,4-D-galactosyl-1,4-D-glucosylceramide -> UDP + N-acetyl-D-galactosaminyl-1,3-D-galactosyl-1,4-D-galactosyl-1,4-D-glucosylceramide (product: i.e. globoside); Cavia porcellus [Ishibashi 1974]
- UDP-N-acetyl-D-galactosamine + disialoganglioside GD3 -> UDP + ?; Cavia porcellus [Ishibashi 1974]
- UDP-N-acetyl-D-galactosamine + Galalpha1,3Galbeta1,4Glc -> UDP + GalNAcbeta1,3-D-Galalpha1,3Galbeta1,4Glc; Haemophilus influenzae [Shao 2003]
- UDP-N-acetyl-D-galactosamine + Galalpha1,3Galbeta1,4Glc-NHAc -> UDP + GalNAcbeta1,3-D-Galalpha1,3Galbeta1,4Glc-NHAc; Haemophilus influenzae [Shao 2003]
- UDP-N-acetyl-D-galactosamine + Galalpha1,3Galbeta1,4Glc-OBn -> UDP + GalNAcbeta1,3-D-Galalpha1,3Galbeta1,4Glc-OBn; Haemophilus influenzae [Shao 2003]
- UDP-N-acetyl-D-galactosamine + Galalpha1,3Galbeta1,4Glc-OMe -> UDP + GalNAcbeta1,3-D-Galalpha1,3Galbeta1,4Glc-OMe; Haemophilus influenzae [Shao 2003]
- UDP-N-acetyl-D-galactosamine + Galalpha1,3Galbeta1,4Glc-SPh -> UDP + GalNAcbeta1,3-D-Galalpha1,3Galbeta1,4Glc-SPh; Haemophilus influenzae [Shao 2003]
- UDP-N-acetyl-D-galactosamine + Galalpha1,3Galbeta1,4GlcNAc -> UDP + GalNAcbeta1,3-D-Galalpha1,3Galbeta1,4GlcNAc; Haemophilus influenzae [Shao 2003]
- UDP-N-acetyl-D-galactosamine + Galalpha1,4Galbeta1,4Glc -> UDP + GalNAcbeta1,3-D-Galalpha1,4Galbeta1,4Glc; Haemophilus influenzae [Shao 2003]
- UDP-N-acetyl-D-galactosamine + Galalpha1,4Galbeta1,4Glc-N3 -> UDP + GalNAcbeta1,3-D-Galalpha1,4Galbeta1,4Glc-N3; Haemophilus influenzae [Shao 2003]
- UDP-N-acetyl-D-galactosamine + Galalpha1,4Galbeta1,4Glc-OBn -> UDP + GalNAcbeta1,3-D-Galalpha1,4Galbeta1,4Glc-OBn; Haemophilus influenzae [Shao 2003]
- UDP-N-acetyl-D-galactosamine + Galalpha1,4Galbeta1,4Glc-OMe -> UDP + GalNAcbeta1,3-D-Galalpha1,4Galbeta1,4Glc-OMe; Haemophilus influenzae [Shao 2003]
- UDP-N-acetyl-D-galactosamine + Galalpha1,4Galbeta1,4Glc-SPh -> UDP + GalNAcbeta1,3-D-Galalpha1,4Galbeta1,4Glc-SPh; Haemophilus influenzae [Shao 2003]
- UDP-N-acetyl-D-galactosamine + Galalpha1,4Galbeta1,4GlcNAc -> UDP + GalNAcbeta1,3-D-Galalpha1,4Galbeta1,4GlcNAc; Haemophilus influenzae [Shao 2003]
- UDP-N-acetyl-D-galactosamine + globotriosylceramide -> UDP + globotetraosylceramide (highly acceptor specific, does not act on globotetraosylceramide or lactosylceramide; product: the product has a terminal beta-N-acetylgalactosamine residue); Mesocricetus auratus [Lockney 1982]
- UDP-N-acetyl-D-galactosamine + hematoside GM3 -> UDP + ? (equine erythrocyte hematoside); Cavia porcellus [Ishibashi 1974]

Metals and ions:
- Mg2+ cannot replace Mn2+; Mesocricetus auratus [Lockney 1982]
- Co2+ (43% of the activation with Mn2+); Canis lupus familiaris [Taniguchi 1984]
- Co2+ (46% of the activation with Mn2+); Gallus gallus [Chien 1973]
- Fe2+ (19% of the activation with Mn2+); Canis lupus familiaris [Taniguchi 1984]
- Li+ (11% of the activation with Mn2+); Canis lupus familiaris [Taniguchi 1984]
- Mg2+ (18% as effective as Mn2+ in activation); Cavia porcellus [Ishibashi 1974]
- Mn2+ (optimal concentration: 10 mM); Cavia porcellus [Ishibashi 1974]
- Mn2+ (required); Cavia porcellus, Gallus gallus, Canis lupus familiaris [Ishibashi 1974, Chien 1973, Taniguchi 1984]
- Mn2+ (required for maximal activity, 4 mM); Mesocricetus auratus [Lockney 1982]

Activators (+):
- Detergents; Mesocricetus auratus [Lockney 1982]
- dithiothreitol (10 mM, stimulation to 120% of the original activity); Canis lupus familiaris [Taniguchi 1984]
- Myrj 59 (activation is half as effective as with taurocholate); Gallus gallus [Chien 1973]
- nonionic detergents (activation, e.g. Triton X-100 or CF-54); Cavia porcellus, Gallus gallus [Ishibashi 1974, Chien 1973]
- sodium taurocholate (required for optimal activity); Gallus gallus [Chien 1973]
- sodium taurodeoxycholate (greatest activation, 1 mg/ml); Mesocricetus auratus [Lockney 1982]
- Triton CF-54 (activates); Cavia porcellus [Ishibashi 1974]
- Triton X100 (activates); Cavia porcellus [Ishibashi 1974]
- Tween 20 (activation is half as effective as with taurocholate); Gallus gallus [Chien 1973]

Inhibitors (-):
- no effect: lactosylceramide; Mesocricetus auratus [Lockney 1982]
- 4-hydroxymercuribenzoate (0.5 mM, complete inhibition); Canis lupus familiaris [Taniguchi 1984]
- EDTA; Gallus gallus, Canis lupus familiaris [Chien 1973, Taniguchi 1984]
- EDTA (25 mM, 99% inhibition); Cavia porcellus [Ishibashi 1974]
- Globotetraosylceramide; Mesocricetus auratus [Lockney 1982]
- GSH (2 mM, 17% inhibition); Cavia porcellus [Ishibashi 1974]
- II3-alpha-N-Acetylneuraminyl-lactosylceramide; Mesocricetus auratus [Lockney 1982]
- iodoacetamide (1 mM, 65% inhibition); Canis lupus familiaris [Taniguchi 1984]
- iodoacetic acid (1 mM, 91% inhibition); Canis lupus familiaris [Taniguchi 1984]
- NaN3 (2 mM, 38% inhibition); Cavia porcellus [Ishibashi 1974]
- NEM (1 mM, 67% inhibition); Canis lupus familiaris [Taniguchi 1984]
- sodium deoxycholate; Cavia porcellus [Ishibashi 1974]
- UDP (competitive to UDP-N-acetylgalactosamine, non-competitive to globotriaosylceramide); Canis lupus familiaris [Taniguchi 1984]

KM:
- 0.0025 mM for D-galactosyl-1,4-D-galactosyl-1,4-D-glucosylceramide; Canis lupus familiaris [Taniguchi 1984]
- 0.014 mM for UDP-N-acetyl-alpha-D-glucosamine; Canis lupus familiaris [Taniguchi 1984]
- 0.14 mM for D-galactosyl-1,4-D-galactosyl-1,4-D-glucosylceramide; Cavia porcellus [Ishibashi 1974]
- 0.14 mM for UDP-N-acetyl-D-galactosamine; Mesocricetus auratus [Lockney 1982]
- 0.2 mM for UDP-N-acetylgalactosamine; Gallus gallus [Chien 1973]
- 0.23 mM for UDP-N-acetylgalactosamine; Cavia porcellus [Ishibashi 1974]
- 0.42 mM for globotriosylceramide; Mesocricetus auratus [Lockney 1982]
- 1.7 mM for D-galactosyl-1,4-D-galactosyl-1,4-D-glucosylceramide; Gallus gallus [Chien 1973]

Specific activity:
- 0.000565 µmol/min/mg; Canis lupus familiaris [Taniguchi 1984]

Localisation:
- membrane; Gallus gallus [Schaeper 1992]
- membrane (bound to); Gallus gallus [Chien 1973]
- microsome; Cavia porcellus, Canis lupus familiaris [Ishibashi 1974, Taniguchi 1984]
- mitochondrion; Cavia porcellus [Ishibashi 1974]

Source tissue:
- brain; Cavia porcellus, Homo sapiens [Ishibashi 1974, Okajima 2000]
- brain (embryonic); Gallus gallus [Chien 1973, Schaeper 1992]
- brain (strong gene expression); Mus musculus [Fujii 2005]
- fibroblast (cultured hamster cells, NIL-8); Mesocricetus auratus [Lockney 1982]
- heart; Homo sapiens [Okajima 2000]
- heart (strong gene expression); Mus musculus [Fujii 2005]
- kidney; Cavia porcellus, Homo sapiens [Ishibashi 1974, Okajima 2000]
- kidney (strong gene expression); Mus musculus [Fujii 2005]
- liver (strong gene expression); Mus musculus [Fujii 2005]
- lung; Homo sapiens [Okajima 2000]
- lung (low level gene expression); Mus musculus [Fujii 2005]
- placenta; Homo sapiens [Okajima 2000]
- skin (strong gene expression); Mus musculus [Fujii 2005]
- spleen; Cavia porcellus, Canis lupus familiaris [Ishibashi 1974, Taniguchi 1984]
- testis; Homo sapiens [Okajima 2000]
- testis (strong gene expression); Mus musculus [Fujii 2005]

Post-translational modification:
- the enzyme contains five potential N-linked glycosylation sites; Homo sapiens [Okajima 2000]

Variants:
- preparation of a bifunctional beta(1->3) N-acetylgalactosaminyltransferase/UDP-N-acetylglucosamine C4 epimerase fusion protein by in-frame linking of the Plesiomonas shigelloides wbgU gene downstream to the Haemophilus influenzae lgtD gene through a five-residue peptide linker (Thr-Gly-Gly-Gly-Gly). The enzyme is expressed in Escherichia coli BL21 at a relatively high level; Haemophilus influenzae [Shao 2003]

Subunits:
- x * 120000, SDS-PAGE without prior reduction; Canis lupus familiaris [Taniguchi 1984]
- x * 39511, calculation from nucleotide sequence; Homo sapiens [Okajima 2000]

Molecular weight:
- MW of the bifunctional beta(1,3)-N-acetylgalactosaminyltransferase/UDP-N-acetylglucosamine C4 epimerase fusion protein is 70000 Da; Haemophilus influenzae [Shao 2003]
- 120000 Da (x * 120000, SDS-PAGE without prior reduction); Canis lupus familiaris [Taniguchi 1984]
- 39511 Da (x * 39511, calculation from nucleotide sequence); Homo sapiens [Okajima 2000]

pH optimum:
- 4.5-8 (maximal activity in 2-(N-morpholino)ethanesulfonic acid); Mesocricetus auratus [Lockney 1982]
- 6.5; Gallus gallus [Chien 1973]
- 6.9; Cavia porcellus, Canis lupus familiaris [Ishibashi 1974, Taniguchi 1984]
- 7.2; Gallus gallus [Schaeper 1992]

pH range:
- 5.5-8 (about 50% of maximal activity at pH 5.5 and 8.0); Cavia porcellus [Ishibashi 1974]

Temperature optimum:
- 37 °C (assay at); Mesocricetus auratus [Lockney 1982]

Stability:
- diluted enzyme solutions, below 0.1 mg protein/ml, unstable; Canis lupus familiaris [Taniguchi 1984]
- Stable to repeated freeze-thawing; Canis lupus familiaris [Taniguchi 1984]

Storage:
- -80°C, above 0.1 mg protein/ml in 25 mM sodium cacodylate buffer, pH 6.9, 1% Triton X-100 and 20% glycerol, stable for at least 3 months; Canis lupus familiaris [Taniguchi 1984]

Cloning:
- expression in Escherichia coli; Homo sapiens [Okajima 2000]

Purification:
- one-step purification of the bifunctional beta(1->3) N-acetylgalactosaminyltransferase/UDP-N-acetylglucosamine C4 epimerase fusion protein; Haemophilus influenzae [Shao 2003]

Application:
- synthesis (synthesis of globoside and isogloboside tetrasaccharides by using beta(1->3) N-acetylgalactosaminyltransferase/UDP-N-acetylglucosamine C4 epimerase fusion protein); Haemophilus influenzae [Shao 2003]
- synthesis (synthesis of globotetraose (GalNAcb-3Gala-4Galb-4Glc)by the high cell density culture of an Escherichia coli strain over-expressing the Neisseria meningitidis lgtC gene for alpha-1,4-Gal transferase. The strain which is devoid of both alpha and beta galactosidase activity is fed with glycerol as the energy and carbon source and with lactose as precursor for globotriose synthesis. After complete exhaustion of lactose, globotriose could serve as an alternative acceptor for LgtC and the formation of a series of polygalactosylated compounds is observed. The system is extended to the synthesis of globotetraose (GalNAcbeta-3Gala-4Galbeta-4Glc) by overexpressing two additional genes: lgtD from Haemophilus influenzae Rd which encodes a beta-1,3-GalNAc transferase and wbpP from Pseudomonas aeruginosa which encodes a UDP-GalNAc C4 epimerase. Globotetraose could also be produced from exogenous globotriose which is actively taken up by the cells); Haemophilus influenzae [Antoine 2005]

Names used:
- beta(1->3) N-acetylgalactosaminyltransferase; Haemophilus influenzae [Shao 2003]
- beta1,3GalNAc-T; Mus musculus [Fujii 2005]

References:
[Lockney 1982] Lockney, M.W.; Sweely, C.S. Characterization of a glycosphingolipid beta-N-acetylgalactosaminyl-transferase activity in cultured hamster (nil) cells (1982), Biochim. Biophys. Acta, 712, 234-241.
[Ishibashi 1974] Ishibashi, T.; Kijimoto, S.; Makita, A. Biosynthesis of globoside and Forssman hapten from trihexosylceramide and properties of beta-N-acetyl-galactosaminyltransferase of guinea pig kidney (1974), Biochim. Biophys. Acta, 337, 92-106.
[Chien 1973] Chien, J.L.; Williams, T.; Basu, S. Biosynthesis of a globoside-type glycosphingolipid by a beta-N-acetylgalactosaminyltransferase from embryonic chicken brain (1973), J. Biol. Chem., 248, 1778-1785.
[Schaeper 1992] Schaeper, R.J.; Das, K.K.; Zhixiong, L.; Basu, S. In vitro biosynthesis of GbOse4Cer (globoside) and GM2 ganglioside by the (1->3) and (1->4)-N-acetyl beta-D-galactosaminyltransferases from embryonic chicken brain. Solubilization, purification, and characterization of the transferases (1992), Carbohydr. Res., 236, 227-244.
[Taniguchi 1984] Taniguchi, N.; Makita, A. Purification and characterization of UDP-N-acetylgalactosamine: globotriaosylceramide beta-3-N-acetylgalactosaminyltransferase, a synthase of human blood group P antigen, from canine spleen (1984), J. Biol. Chem., 259, 5637-5642.
[Hellberg 2002] Hellberg, A.; Poole, J.; Olsson, M.L. Molecular basis of the globoside-deficient Pk blood group phenotype: Identification of four inactivating mutations in the UDP-N-acetylgalactosamine:globotriaosylceramide 3-beta-N-acetylgalactosaminyltransferase gene (2002), J. Biol. Chem., 277, 29455-29459.
[Okajima 2000] Okajima, T.; Nakamura, Y.; Uchikawa, M.; Haslam, D.B.; Numata, S.I.; Furukawa, K.; Urano, T.; Furukawa, K. Expression cloning of human globoside synthase cDNAs. Identification of beta 3Gal-T3 as UDP-N-acetylgalactosamine:globotriaosylceramide beta 1,3-N-acetylgalactosaminyltransferase (2000), J. Biol. Chem., 275, 40498-40503.
[Shao 2003] Shao, J.; Zhang, J.; Kowal, P.; Lu, Y.; Wang, P.G. Efficient synthesis of globoside and isogloboside tetrasaccharides by using beta(1->3) N-acetylgalactosaminyltransferase/UDP-N-acetylglucosamine C4 epimerase fusion protein (2003), Chem. Commun. (Camb.), 2003, 1422-1423.
[Antoine 2005] Antoine, T.; Bosso, C.; Heyraud, A.; Samain, E. Large scale in vivo synthesis of globotriose and globotetraose by high cell density culture of metabolically engineered Escherichia coli (2005), Biochimie, 87, 197-203.
[Fujii 2005] Fujii, Y.; Numata, S.; Nakamura, Y.; Honda, T.; Furukawa, K.; Urano, T.; Wiels, J.; Uchikawa, M.; Ozaki, N.; Matsuo, S.; Sugiura, Y.; Furukawa, K. Murine glycosyltransferases responsible for the expression of globo-series glycolipids: cDNA structures, mRNA expression, and distribution of their products (2005), Glycobiology, 15, 1257-1267.